Text mining of the figure suggests these Homo sapiens genes: AANAT, ASMT, CLOCK, ERBB4, HBEGF, IHH, STAR, CYP11A1, BMAL1, TP53, GDF10, GDF15, PTGS2, LIF, BMP2, BMP4, BMP6

Caption: Cyclic production of melatonin, from external (e.g., pineal and possibly extrapineal sources) or internal uterine sources, is responsible for promoting decidualization and improving implantation. Circadian disruption of Per2 affects decidualization and a significant reduction in Bmal1 and REV-ERBα may favor the process via different molecular signaling pathways. Melatonin seems to reduce E2 while increasing the levels of decidualizing-related molecules, i.e., P53 and LIF, in the uterine tissue. In the blastocyst, melatonin directly induces higher viability (by reducing E2 and enhancing HB-EGF-ErbB1 pathway) and also indirectly by stimulating corpus luteum activity. To improve implantation, melatonin modifies the endometrial and epithelial thickness by lowering E2 levels while increasing its glandular density; these, in turn, result in ROS attenuation with high production of TAS. Importantly, melatonin significantly augments HB-EGF, ErbB1, and ErbB4 and promotes activity of P4-related factors in the uterine tissue. SCN: suprachiasmatic nucleus, PVN: paraventricular nucleus, AANAT: aralkylamine N-acetyltransferase, NAS: N-acetylserotonin, ASMT: acetylserotonin O-methyltransferase; MT1 and MT2: melatonin receptors 1 and 2; E2: 17β-estradiol, ERβ: estrogen receptor β, PRA and PRB: progesterone receptors A and B; P53: tumor suppression protein p53, LIF: leukemia inhibitory factor, HB-EGF: heparin-binding EGF-like growth factor, ErbB: epidermal growth factor receptor; P4: progesterone, Ihh: Indian hedgehog signaling molecule, ROS: reactive oxygen species, TAS: total antioxidant substances, Bmal1: Brain and Muscle ARNT-Like 1; Per2: period 2, REV-ERB: nuclear receptor; Gdf: growth differentiation factor, Ptgs: prostaglandins; Bmp: bone morphogenetic protein, StAR: steroidogenic acute regulatory protein, Cyp11a1: cytochrome P450 family 11 subfamily A member 1.
Paper: Melatonin Promotes Uterine and Placental Health: Potential Molecular Mechanisms. Luiz Gustavo de Almeida Chuffa, et al. Int J Mol Sci. 2020 Jan;21(1):300. PMC6982088, F1
Pathway figure: Cyclic production of melatonin, from external (e.g., pineal and possibly extrapineal sources) or internal uterine sources, is responsible for promoting decidualization and improving implantation
